A KEGG ortholog group

Name of this ortholog: Bardet-Biedl syndrome 12 protein
KEGG ortholog K19402
Symbol: BBS12

Genes in model organisms
- Homo sapiens (human): BBS12
- Rattus norvegicus (rat): Bbs12
